Ortholog: pantetheine-phosphate adenylyltransferase
KEGG ortholog K02201
EC: 2.7.7.3

[Reactions catalysed]
ATP + Pantetheine 4'-phosphate <=> Diphosphate + Dephospho-CoA (R03035)

[Pathways]
Pantothenate and CoA biosynthesis (map00770)
Metabolic pathways (map01100)
Biosynthesis of cofactors (map01240)

[Modules]
Coenzyme A biosynthesis, pantothenate => CoA (M00120)
Coenzyme A biosynthesis, archaea, 2-oxoisovalerate => 4-phosphopantoate => CoA (M00914)

[Functional classification]
Enzymes > 2. Transferases > 2.7  Transferring phosphorus-containing groups > 2.7.7  Nucleotidyltransferases > 2.7.7.3  pantetheine-phosphate adenylyltransferase

[Genes in model organisms]
Saccharomyces cerevisiae (budding yeast): CAB4
Arabidopsis thaliana (thale cress): COAD
Oryza sativa japonica (Japanese rice): 4342557, 9271371

[Cross-references]
COG: COG1019
GO: 0004595

[References]
Rubio S et al. The coenzyme a biosynthetic enzyme phosphopantetheine adenylyltransferase plays a crucial role in plant growth, salt/osmotic stress resistance, and seed lipid storage. Plant Physiol 148:546-56 (2008) doi:10.1104/pp.108.124057
Olzhausen J et al. Genetic analysis of coenzyme A biosynthesis in the yeast Saccharomyces cerevisiae: identification of a conditional mutation in the pantothenate kinase gene CAB1. Curr Genet 55:163-73 (2009) doi:10.1007/s00294-009-0234-1
